A mathematical model

Component parameters
  values: GNa = 23 mS per uF, pCa_max = 0.5 cm per sec, IbarNCX = 4.5 uA per uF
  epi = 0
  R = 8314
  Frdy = 96485
  Temp = 310
  FoRT = Frdy / (R * Temp)
  Cmem = 1.381e-10
  Qpow = (Temp - 310) / 10
  cellLength = 100
  cellRadius = 10.25
  junctionLength = 0.16
  junctionRadius = 0.015
  distSLcyto = 0.45
  distJuncSL = 0.5
  DcaJuncSL = 1.64e-06
  DcaSLcyto = 1.22e-06
  DnaJuncSL = 1.09e-05
  DnaSLcyto = 1.79e-05
  Vcell = pi * cellRadius^2 * cellLength * 1e-15
  Vmyo = 0.65 * Vcell
  Vsr = 0.035 * Vcell
  Vsl = 0.02 * Vcell
  Vjunc = 0.0539 * 0.01 * Vcell
  SAjunc = 20150 * pi * 2 * junctionLength * junctionRadius
  SAsl = pi * 2 * cellRadius * cellLength
  J_ca_juncsl = 8.2413e-13
  J_ca_slmyo = 3.2743e-12
  J_na_juncsl = 1.8313e-14
  J_na_slmyo = 1.6386e-12
  Fjunc = 0.11
  Fsl = 1 - Fjunc
  Fjunc_CaL = 0.9
  Fsl_CaL = 1 - Fjunc_CaL
  Cli = 15
  Clo = 150
  Ko = 5.4
  Nao = 140
  Cao = 1.8
  Mgi = 1
  ena_junc = 1 / FoRT * ln(Nao / Na_j)
  ena_sl = 1 / FoRT * ln(Nao / Na_sl)
  ek = 1 / FoRT * ln(Ko / K_i)
  eca_junc = 1 / FoRT / 2 * ln(Cao / Ca_j)
  eca_sl = 1 / FoRT / 2 * ln(Cao / Ca_sl)
  ecl = 1 / FoRT * ln(Cli / Clo)
  GNaB = 0.000597
  IbarNaK = 1 * 1.8
  KmNaip = 11
  KmKo = 1.5
  Q10NaK = 1.63
  Q10KmNai = 1.39
  pNaK = 0.01833
  gkp = 2 * 0.001
  GClCa = 0.5 * 0.109625
  GClB = 1 * 0.009
  KdClCa = 0.1
  pNa = 0.5 * 1.5e-08
  pCa = pCa_max * 0.00054
  pK = 0.5 * 2.7e-07
  Q10CaL = 1.8
  KmCai = 0.00359
  KmCao = 1.3
  KmNai = 12.29
  KmNao = 87.5
  ksat = 0.32
  nu = 0.27
  Kdact = 0.00015
  Q10NCX = 1.57
  IbarSLCaP = 0.0673
  KmPCa = 0.0005
  GCaB = 0.0005513
  Q10SLCaP = 2.35
  Q10SRCaP = 2.6
  Vmax_SRCaP = 0.0053114
  Kmf = 0.000246
  Kmr = 1.7
  hillSRCaP = 1.787
  ks = 25
  koCa = 10
  kom = 0.06
  kiCa = 0.5
  kim = 0.005
  ec50SR = 0.45
  Bmax_Naj = 7.561
  Bmax_Nasl = 1.65
  koff_na = 0.001
  kon_na = 0.0001
  Bmax_TnClow = 0.07
  koff_tncl = 0.0196
  kon_tncl = 32.7
  Bmax_TnChigh = 0.14
  koff_tnchca = 3.2e-05
  kon_tnchca = 2.37
  koff_tnchmg = 0.00333
  kon_tnchmg = 0.003
  Bmax_CaM = 0.024
  koff_cam = 0.238
  kon_cam = 34
  Bmax_myosin = 0.14
  koff_myoca = 0.00046
  kon_myoca = 13.8
  koff_myomg = 5.7e-05
  kon_myomg = 0.0157
  Bmax_SR = 19 * 0.0009
  koff_sr = 0.06
  kon_sr = 100
  Bmax_SLlowsl = 0.0374 * Vmyo / Vsl
  Bmax_SLlowj = 0.0046 * Vmyo / Vjunc * 0.1
  koff_sll = 1.3
  kon_sll = 100
  Bmax_SLhighsl = 0.0134 * Vmyo / Vsl
  Bmax_SLhighj = 0.00165 * Vmyo / Vjunc * 0.1
  koff_slh = 0.03
  kon_slh = 100
  Bmax_Csqn = 0.14 * Vmyo / Vsr
  koff_csqn = 65
  kon_csqn = 100
Component I_Na
  values: m = 0.00381858, h = 0.625087, j = 0.623325, shift_INa_inact = 0 mV, perc_reduced_inact_for_IpNa = 0
  mss = 1 / (1 + exp((-(56.86 + V_m)) / 9.03))^2
  taum = 0.1292 * exp(-((V_m + 45.79) / 15.54)^2) + 0.06487 * exp(-((V_m - 4.823) / 51.12)^2)
  ah = {0 if V_m >= -40; otherwise 0.057 * exp((-(V_m + 80 - shift_INa_inact)) / 6.8)}
  bh = {0.77 / (0.13 * (1 + exp((-(V_m + 10.66 - shift_INa_inact)) / 11.1))) if V_m >= -40; otherwise 2.7 * exp(0.079 * (V_m - shift_INa_inact)) + 310000 * exp(0.3485 * (V_m - shift_INa_inact))}
  tauh = 1 / (ah + bh)
  hss = 1 * (1 - perc_reduced_inact_for_IpNa / 100) / (1 + exp((V_m + 71.55 - shift_INa_inact) / 7.43))^2 + perc_reduced_inact_for_IpNa / 100
  aj = {0 if V_m >= -40; otherwise ((-25428) * exp(0.2444 * (V_m - shift_INa_inact)) - 6.948e-06 * exp((-0.04391) * (V_m - shift_INa_inact))) * (V_m + 37.78) / (1 + exp(0.311 * (V_m + 79.23 - shift_INa_inact)))}
  bj = {0.6 * exp(0.057 * (V_m - shift_INa_inact)) / (1 + exp((-0.1) * (V_m + 32 - shift_INa_inact))) if V_m >= -40; otherwise 0.02424 * exp((-0.01052) * (V_m - shift_INa_inact)) / (1 + exp((-0.1378) * (V_m + 40.14 - shift_INa_inact)))}
  tauj = 1 / (aj + bj)
  jss = 1 * (1 - perc_reduced_inact_for_IpNa / 100) / (1 + exp((V_m + 71.55 - shift_INa_inact) / 7.43))^2 + perc_reduced_inact_for_IpNa / 100
  d(m)/dtime = (mss - m) / taum
  d(h)/dtime = (hss - h) / tauh
  d(j)/dtime = (jss - j) / tauj
  I_Na_junc = Fjunc * GNa * m^3 * h * j * (V_m - ena_junc)
  I_Na_sl = Fsl * GNa * m^3 * h * j * (V_m - ena_sl)
  I_Na = I_Na_junc + I_Na_sl
Component I_NaBK
  I_nabk_junc = Fjunc * GNaB * (V_m - ena_junc)
  I_nabk_sl = Fsl * GNaB * (V_m - ena_sl)
  I_nabk = I_nabk_junc + I_nabk_sl
Component I_NaK
  sigma = (exp(Nao / 67.3) - 1) / 7
  fnak = 1 / (1 + 0.1245 * exp((-0.1) * V_m * FoRT) + 0.0365 * sigma * exp((-V_m) * FoRT))
  I_nak_junc = Fjunc * IbarNaK * fnak * Ko / (1 + (KmNaip / Na_j)^4) / (Ko + KmKo)
  I_nak_sl = Fsl * IbarNaK * fnak * Ko / (1 + (KmNaip / Na_sl)^4) / (Ko + KmKo)
  I_nak = I_nak_junc + I_nak_sl
Component I_Kr
  values: gkr_max = 0.035 mS per uF, x_kr = 0.0217336
  gkr = gkr_max * sqrt(Ko / 5.4)
  xrss = 1 / (1 + exp((-(V_m + 10)) / 5))
  tauxr = 550 / (1 + exp((-22 - V_m) / 9)) * 6 / (1 + exp((V_m - (-11)) / 9)) + 230 / (1 + exp((V_m - (-40)) / 20))
  d(x_kr)/dtime = (xrss - x_kr) / tauxr
  rkr = 1 / (1 + exp((V_m + 74) / 24))
  I_kr = gkr * x_kr * rkr * (V_m - ek)
Component I_Kp
  kp_kp = 1 / (1 + exp(7.488 - V_m / 5.98))
  I_kp_junc = Fjunc * gkp * kp_kp * (V_m - ek)
  I_kp_sl = Fsl * gkp * kp_kp * (V_m - ek)
  I_kp = I_kp_junc + I_kp_sl
Component I_Ks
  values: x_ks = 0.00428982
  eks = 1 / FoRT * ln((Ko + pNaK * Nao) / (K_i + pNaK * Na_i))
  gks_junc = 0.0035
  gks_sl = 0.0035
  xsss = 1 / (1 + exp((-(V_m + 3.8)) / 14.25))
  tauxs = 990.1 / (1 + exp((-(V_m + 2.436)) / 14.12))
  d(x_ks)/dtime = (xsss - x_ks) / tauxs
  I_ks_junc = Fjunc * gks_junc * x_ks^2 * (V_m - eks)
  I_ks_sl = Fsl * gks_sl * x_ks^2 * (V_m - eks)
  I_ks = I_ks_junc + I_ks_sl
Component I_to
  values: x_to_s = 0.000441539, y_to_s = 0.784875, x_to_f = 0.000441531, y_to_f = 0.999996
  GtoSlow = {1 * 0.13 * 0.12 if epi = 1; otherwise 0.13 * 0.3 * 0.964}
  GtoFast = {1 * 0.13 * 0.88 if epi = 1; otherwise 0.13 * 0.3 * 0.036}
  xtoss = 1 / (1 + exp((-(V_m - 19)) / 13))
  ytoss = 1 / (1 + exp((V_m + 19.5) / 5))
  tauxtos = 9 / (1 + exp((V_m + 3) / 15)) + 0.5
  tauytos = 800 / (1 + exp((V_m + 60) / 10)) + 30
  d(x_to_s)/dtime = (xtoss - x_to_s) / tauxtos
  d(y_to_s)/dtime = (ytoss - y_to_s) / tauytos
  I_tos = GtoSlow * x_to_s * y_to_s * (V_m - ek)
  tauxtof = 8.5 * exp(-((V_m + 45) / 50)^2) + 0.5
  tauytof = 85 * exp((-(V_m + 40)^2) / 220) + 7
  d(x_to_f)/dtime = (xtoss - x_to_f) / tauxtof
  d(y_to_f)/dtime = (ytoss - y_to_f) / tauytof
  I_tof = GtoFast * x_to_f * y_to_f * (V_m - ek)
  I_to = I_tos + I_tof
Component I_Ki
  values: g_ki = 0.35 mS per uF
  aki = 1.02 / (1 + exp(0.2385 * (V_m - ek - 59.215)))
  bki = (0.49124 * exp(0.08032 * (V_m + 5.476 - ek)) + exp(0.06175 * (V_m - ek - 594.31))) / (1 + exp((-0.5143) * (V_m - ek + 4.753)))
  kiss = aki / (aki + bki)
  I_ki = 1 * g_ki * sqrt(Ko / 5.4) * kiss * (V_m - ek)
Component I_ClCa
  I_ClCa_junc = Fjunc * GClCa / (1 + KdClCa / Ca_j) * (V_m - ecl)
  I_ClCa_sl = Fsl * GClCa / (1 + KdClCa / Ca_sl) * (V_m - ecl)
  I_ClCa = I_ClCa_junc + I_ClCa_sl
  I_Clbk = GClB * (V_m - ecl)
Component I_Ca
  values: d = 2.93982e-06, f = 0.995117, f_Ca_Bj = 0.0246142, f_Ca_Bsl = 0.0152417
  fss = 1 / (1 + exp((V_m + 35) / 9)) + 0.6 / (1 + exp((50 - V_m) / 20))
  dss = 1 / (1 + exp((-(V_m + 5)) / 6))
  taud = 1 * dss * (1 - exp((-(V_m + 5)) / 6)) / (0.035 * (V_m + 5))
  tauf = 1 / (0.0197 * exp(-(0.0337 * (V_m + 14.5))^2) + 0.02)
  d(d)/dtime = (dss - d) / taud
  d(f)/dtime = (fss - f) / tauf
  d(f_Ca_Bj)/dtime = 1.7 * Ca_j / 1 * (1 - f_Ca_Bj) - 0.0119 * f_Ca_Bj
  d(f_Ca_Bsl)/dtime = 1.7 * Ca_sl / 1 * (1 - f_Ca_Bsl) - 0.0119 * f_Ca_Bsl
  fcaCaMSL = 0
  fcaCaj = 0
  ibarca_j = pCa * 4 * V_m * Frdy * FoRT * (0.341 * Ca_j * exp(2 * V_m * FoRT) - 0.341 * Cao) / (exp(2 * V_m * FoRT) - 1)
  ibarca_sl = pCa * 4 * V_m * Frdy * FoRT * (0.341 * Ca_sl * exp(2 * V_m * FoRT) - 0.341 * Cao) / (exp(2 * V_m * FoRT) - 1)
  ibark = pK * V_m * Frdy * FoRT * (0.75 * K_i * exp(V_m * FoRT) - 0.75 * Ko) / (exp(V_m * FoRT) - 1)
  ibarna_j = pNa * V_m * Frdy * FoRT * (0.75 * Na_j * exp(V_m * FoRT) - 0.75 * Nao) / (exp(V_m * FoRT) - 1)
  ibarna_sl = pNa * V_m * Frdy * FoRT * (0.75 * Na_sl * exp(V_m * FoRT) - 0.75 * Nao) / (exp(V_m * FoRT) - 1)
  I_Ca_junc = Fjunc_CaL * ibarca_j * d * f * (1 - f_Ca_Bj + fcaCaj) * Q10CaL^Qpow * 0.45 * 1
  I_Ca_sl = Fsl_CaL * ibarca_sl * d * f * (1 - f_Ca_Bsl + fcaCaMSL) * Q10CaL^Qpow * 0.45 * 1
  I_Ca = I_Ca_junc + I_Ca_sl
  I_CaK = ibark * d * f * (Fjunc_CaL * (fcaCaj + 1 - f_Ca_Bj) + Fsl_CaL * (fcaCaMSL + 1 - f_Ca_Bsl)) * Q10CaL^Qpow * 0.45 * 1
  I_CaNa_junc = Fjunc_CaL * ibarna_j * d * f * (1 - f_Ca_Bj + fcaCaj) * Q10CaL^Qpow * 0.45 * 1
  I_CaNa_sl = Fsl_CaL * ibarna_sl * d * f * (1 - f_Ca_Bsl + fcaCaMSL) * Q10CaL^Qpow * 0.45 * 1
  I_CaNa = I_CaNa_junc + I_CaNa_sl
  I_Catot = I_Ca + I_CaK + I_CaNa
Component I_NCX
  Ka_junc = 1 / (1 + (Kdact / Ca_j)^2)
  Ka_sl = 1 / (1 + (Kdact / Ca_sl)^2)
  s1_junc = exp(nu * V_m * FoRT) * Na_j^3 * Cao
  s1_sl = exp(nu * V_m * FoRT) * Na_sl^3 * Cao
  s2_junc = exp((nu - 1) * V_m * FoRT) * Nao^3 * Ca_j
  s3_junc = KmCai * Nao^3 * (1 + (Na_j / KmNai)^3) + KmNao^3 * Ca_j * (1 + Ca_j / KmCai) + KmCao * Na_j^3 + Na_j^3 * Cao + Nao^3 * Ca_j
  s2_sl = exp((nu - 1) * V_m * FoRT) * Nao^3 * Ca_sl
  s3_sl = KmCai * Nao^3 * (1 + (Na_sl / KmNai)^3) + KmNao^3 * Ca_sl * (1 + Ca_sl / KmCai) + KmCao * Na_sl^3 + Na_sl^3 * Cao + Nao^3 * Ca_sl
  I_ncx_junc = Fjunc * IbarNCX * Q10NCX^Qpow * Ka_junc * (s1_junc - s2_junc) / s3_junc / (1 + ksat * exp((nu - 1) * V_m * FoRT))
  I_ncx_sl = Fsl * IbarNCX * Q10NCX^Qpow * Ka_sl * (s1_sl - s2_sl) / s3_sl / (1 + ksat * exp((nu - 1) * V_m * FoRT))
  I_ncx = I_ncx_junc + I_ncx_sl
Component I_PCa
  I_pca_junc = Fjunc * Q10SLCaP^Qpow * IbarSLCaP * Ca_j^1.6 / (KmPCa^1.6 + Ca_j^1.6)
  I_pca_sl = Fsl * Q10SLCaP^Qpow * IbarSLCaP * Ca_sl^1.6 / (KmPCa^1.6 + Ca_sl^1.6)
  I_pca = I_pca_junc + I_pca_sl
Component I_CaBK
  I_cabk_junc = Fjunc * GCaB * (V_m - eca_junc)
  I_cabk_sl = Fsl * GCaB * (V_m - eca_sl)
  I_cabk = I_cabk_junc + I_cabk_sl
Component SR_Fluxes
  values: Ry_Rr = 0.891022 mM, Ry_Ro = 7.37485e-07 mM, Ry_Ri = 9.01984e-08 mM
  MaxSR = 15
  MinSR = 1
  kCaSR = MaxSR - (MaxSR - MinSR) / (1 + (ec50SR / Ca_sr)^2.5)
  koSRCa = koCa / kCaSR
  kiSRCa = kiCa * kCaSR
  RI = 1 - Ry_Rr - Ry_Ro - Ry_Ri
  d(Ry_Rr)/dtime = kim * RI - kiSRCa * Ca_j * Ry_Rr - (koSRCa * Ca_j^2 * Ry_Rr - kom * Ry_Ro)
  d(Ry_Ro)/dtime = koSRCa * Ca_j^2 * Ry_Rr - kom * Ry_Ro - (kiSRCa * Ca_j * Ry_Ro - kim * Ry_Ri)
  d(Ry_Ri)/dtime = kiSRCa * Ca_j * Ry_Ro - kim * Ry_Ri - (kom * Ry_Ri - koSRCa * Ca_j^2 * RI)
  J_SRCarel = ks * Ry_Ro / 1 * (Ca_sr - Ca_j)
  J_serca = Q10SRCaP^Qpow * Vmax_SRCaP * ((Ca_i / Kmf)^hillSRCaP - (Ca_sr / Kmr)^hillSRCaP) / (1 + (Ca_i / Kmf)^hillSRCaP + (Ca_sr / Kmr)^hillSRCaP)
  J_SRleak = 5.348e-06 * (Ca_sr - Ca_j)
Component Na_Buffers
  values: Na_Bj = 3.43545 mM, Na_Bsl = 0.749601 mM
  d(Na_Bj)/dtime = dNa_Bj_dt
  dNa_Bj_dt = kon_na * Na_j * (Bmax_Naj - Na_Bj) - koff_na * Na_Bj
  d(Na_Bsl)/dtime = dNa_Bsl_dt
  dNa_Bsl_dt = kon_na * Na_sl * (Bmax_Nasl - Na_Bsl) - koff_na * Na_Bsl
Component Cytosolic_Ca_Buffers
  values: Tn_CL = 0.00893708 mM, Tn_CHc = 0.117446 mM, Tn_CHm = 0.0105997 mM, CaM = 0.000295654 mM, Myo_c = 0.00192645 mM, Myo_m = 0.137557 mM, SRB = 0.00217415 mM
  d(Tn_CL)/dtime = kon_tncl * Ca_i * (Bmax_TnClow - Tn_CL) - koff_tncl * Tn_CL
  d(Tn_CHc)/dtime = kon_tnchca * Ca_i * (Bmax_TnChigh - Tn_CHc - Tn_CHm) - koff_tnchca * Tn_CHc
  d(Tn_CHm)/dtime = kon_tnchmg * Mgi * (Bmax_TnChigh - Tn_CHc - Tn_CHm) - koff_tnchmg * Tn_CHm
  d(CaM)/dtime = kon_cam * Ca_i * (Bmax_CaM - CaM) - koff_cam * CaM
  d(Myo_c)/dtime = kon_myoca * Ca_i * (Bmax_myosin - Myo_c - Myo_m) - koff_myoca * Myo_c
  d(Myo_m)/dtime = kon_myomg * Mgi * (Bmax_myosin - Myo_c - Myo_m) - koff_myomg * Myo_m
  d(SRB)/dtime = kon_sr * Ca_i * (Bmax_SR - SRB) - koff_sr * SRB
  J_CaB_cytosol = kon_tncl * Ca_i * (Bmax_TnClow - Tn_CL) - koff_tncl * Tn_CL + kon_tnchca * Ca_i * (Bmax_TnChigh - Tn_CHc - Tn_CHm) - koff_tnchca * Tn_CHc + kon_tnchmg * Mgi * (Bmax_TnChigh - Tn_CHc - Tn_CHm) - koff_tnchmg * Tn_CHm + kon_cam * Ca_i * (Bmax_CaM - CaM) - koff_cam * CaM + kon_myoca * Ca_i * (Bmax_myosin - Myo_c - Myo_m) - koff_myoca * Myo_c + kon_myomg * Mgi * (Bmax_myosin - Myo_c - Myo_m) - koff_myomg * Myo_m + kon_sr * Ca_i * (Bmax_SR - SRB) - koff_sr * SRB
Component Junctional_and_SL_Ca_Buffers
  values: SLL_j = 0.00738584 mM, SLL_sl = 0.00988179 mM, SLH_j = 0.0734662 mM, SLH_sl = 0.1144 mM
  d(SLL_j)/dtime = kon_sll * Ca_j * (Bmax_SLlowj - SLL_j) - koff_sll * SLL_j
  d(SLL_sl)/dtime = kon_sll * Ca_sl * (Bmax_SLlowsl - SLL_sl) - koff_sll * SLL_sl
  d(SLH_j)/dtime = kon_slh * Ca_j * (Bmax_SLhighj - SLH_j) - koff_slh * SLH_j
  d(SLH_sl)/dtime = kon_slh * Ca_sl * (Bmax_SLhighsl - SLH_sl) - koff_slh * SLH_sl
  J_CaB_junction = kon_sll * Ca_j * (Bmax_SLlowj - SLL_j) - koff_sll * SLL_j + kon_slh * Ca_j * (Bmax_SLhighj - SLH_j) - koff_slh * SLH_j
  J_CaB_sl = kon_sll * Ca_sl * (Bmax_SLlowsl - SLL_sl) - koff_sll * SLL_sl + kon_slh * Ca_sl * (Bmax_SLhighsl - SLH_sl) - koff_slh * SLH_sl
Component SR_Ca_Concentrations
  values: Csqn_b = 1.19772 mM, Ca_sr = 0.555181 mM
  d(Csqn_b)/dtime = kon_csqn * Ca_sr * (Bmax_Csqn - Csqn_b) - koff_csqn * Csqn_b
  d(Ca_sr)/dtime = J_serca - (J_SRleak * Vmyo / Vsr + J_SRCarel) - (kon_csqn * Ca_sr * (Bmax_Csqn - Csqn_b) - koff_csqn * Csqn_b)
Component Na_Concentrations
  values: Na_j = 8.32157 mM, Na_sl = 8.32095 mM, Na_i = 8.32115 mM, conc_clamp = 1
  I_Na_tot_junc = I_Na_junc + I_nabk_junc + 3 * I_ncx_junc + 3 * I_nak_junc + I_CaNa_junc
  I_Na_tot_sl = I_Na_sl + I_nabk_sl + 3 * I_ncx_sl + 3 * I_nak_sl + I_CaNa_sl
  I_Na_tot_sl2 = 3 * I_ncx_sl + 3 * I_nak_sl + I_CaNa_sl
  I_Na_tot_junc2 = 3 * I_ncx_junc + 3 * I_nak_junc + I_CaNa_junc
  d(Na_j)/dtime = conc_clamp * ((-I_Na_tot_junc) * Cmem / (Vjunc * Frdy) + J_na_juncsl / Vjunc * (Na_sl - Na_j) - dNa_Bj_dt)
  d(Na_sl)/dtime = conc_clamp * ((-I_Na_tot_sl) * Cmem / (Vsl * Frdy) + J_na_juncsl / Vsl * (Na_j - Na_sl) + J_na_slmyo / Vsl * (Na_i - Na_sl) - dNa_Bsl_dt)
  d(Na_i)/dtime = conc_clamp * J_na_slmyo / Vmyo * (Na_sl - Na_i)
Component K_Concentration
  values: K_i = 120 mM
  I_K_tot = I_to + I_kr + I_ks + I_ki - 2 * I_nak + I_CaK + I_kp
  d(K_i)/dtime = 0
Component Ca_Concentrations
  values: Ca_j = 0.000175415 mM, Ca_sl = 0.000106545 mM, Ca_i = 8.72746e-05 mM
  I_Ca_tot_junc = I_Ca_junc + I_cabk_junc + I_pca_junc - 2 * I_ncx_junc
  I_Ca_tot_sl = I_Ca_sl + I_cabk_sl + I_pca_sl - 2 * I_ncx_sl
  d(Ca_j)/dtime = (-I_Ca_tot_junc) * Cmem / (Vjunc * 2 * Frdy) + J_ca_juncsl / Vjunc * (Ca_sl - Ca_j) - J_CaB_junction + J_SRCarel * Vsr / Vjunc + J_SRleak * Vmyo / Vjunc
  d(Ca_sl)/dtime = (-I_Ca_tot_sl) * Cmem / (Vsl * 2 * Frdy) + J_ca_juncsl / Vsl * (Ca_j - Ca_sl) + J_ca_slmyo / Vsl * (Ca_i - Ca_sl) - J_CaB_sl
  d(Ca_i)/dtime = (-J_serca) * Vsr / Vmyo - J_CaB_cytosol + J_ca_slmyo / Vmyo * (Ca_sl - Ca_i)
Component membrane_potential
  values: V_m = -81.423 mV, stim_start = 100 msec, stim_period = 1000 msec, stim_duration = 5 msec, stim_amplitude = 9.5 uA per uF
  i_Stim = {-stim_amplitude if time - floor(time / stim_period) * stim_period >= stim_start and time - floor(time / stim_period) * stim_period <= stim_start + stim_duration; otherwise 0}
  I_Na_tot = I_Na_tot_junc + I_Na_tot_sl
  I_Cl_tot = I_ClCa + I_Clbk
  I_Ca_tot = I_Ca_tot_junc + I_Ca_tot_sl
  I_tot = I_Na_tot + I_Cl_tot + I_Ca_tot + I_K_tot
  d(V_m)/dtime = -(I_tot + i_Stim)

This is A novel computational model of the human ventricular action potential and Ca transient (CellML model, repository ModellingWebLab/weblab-fc).

Publication: PMID 19835882

This CellML model is part of a CellML 1.1 model, this segment contains all the model equations describing cellular species. It is imported by smaller CellML models which describe different voltage protocols, and does not run as a standalone model. The units are consistent throughout.
ABSTRACT: We have developed a detailed mathematical model for Ca handling and ionic currents in the human ventricular myocyte. Our aims were to: (1) simulate basic excitation-contraction coupling phenomena; (2) use realistic repolarizing K current densities; (3) reach steady-state. The model relies on the framework of the rabbit myocyte model previously developed by our group, with subsarcolemmal and junctional compartments where ion channels sense higher [Ca] vs. bulk cytosol. Ion channels and transporters have been modeled on the basis of the most recent experimental data from human ventricular myocytes. Rapidly and slowly inactivating components of I(to) have been formulated to differentiate between endocardial and epicardial myocytes. Transmural gradients of Ca handling proteins and Na pump were also simulated. The model has been validated against a wide set of experimental data including action potential duration (APD) adaptation and restitution, frequency-dependent increase in Ca transient peak and [Na](i). Interestingly, Na accumulation at fast heart rate is a major determinant of APD shortening, via outward shifts in Na pump and Na-Ca exchange currents. We investigated the effects of blocking K currents on APD and repolarization reserve: I(Ks) block does not affect the former and slightly reduces the latter; I(K1) blockade modestly increases APD and more strongly reduces repolarization reserve; I(Kr) blockers significantly prolong APD, an effect exacerbated as pacing frequency is decreased, in good agreement with experimental results in human myocytes. We conclude that this model provides a useful framework to explore excitation-contraction coupling mechanisms and repolarization abnormalities at the single myocyte level.
The original paper reference is cited below:
A novel computational model of the human ventricular action potential and Ca transient, Eleonora Grandi, Francesco S. Pasqualini, Donald M. Bers, 2010, Journal of Molecular and Cellular Cardiology, volume 48, 112-121. PubMed ID: 19835882